FAIM (Fas apoptotic inhibitory molecule)
Signalling relations curated in SPIKE. Organism: Homo sapiens.

Upstream: MYC activates (+) FAIM by transcription regulation. MYC putative target genes [Zeller 2006, PMID 17093053]